3-Methylcatechol (cpd01871) in ModelSEED biochemistry

formula C7H8O2, charge 0, mass 124.0; SMILES Cc1cccc(O)c1O; InChIKey PGSWEKYNAOWQDF-UHFFFAOYSA-N

Synonyms: 2,3-Dihydroxytoluene; 2,3-dihydroxytoluene; 3-methylbenzene-1,2-diol

KEGG C02923; MetaCyc CPD-111; ChEBI 18404; BiGG 3mcat

Formed in:
- NADPH + O2 + H+ + m-Cresol => H2O + NADP + 3-Methylcatechol (rxn02545, EC 1.14.13.7)
- NADPH + O2 + H+ + p-Cresol => H2O + NADP + 3-Methylcatechol (rxn02547, EC 1.14.13.7)
- NADPH + O2 + H+ + o-Cresol => H2O + NADP + 3-Methylcatechol (rxn02577, EC 1.14.13.7)
- NAD + Toluene-cis-dihydrodiol => NADH + H+ + 3-Methylcatechol (rxn02860, EC 1.3.1.19)
- NAD + 1,2-Dihydroxy-3-methylcyclohexa-3,5-dienecarboxylate => NADH + CO2 + 3-Methylcatechol (rxn03620, EC 1.3.1.-)
- NAD + 1,2-Dihydroxy-6-methylcyclohexa-3,5-dienecarboxylate => NADH + CO2 + 3-Methylcatechol (rxn03625, EC 1.3.1.68)
- NADH + O2 + 2 H+ + 3-Methylsalicylate => H2O + NAD + CO2 + 3-Methylcatechol (rxn04724, EC 1.14.13.1)
- NADH + O2 + H+ + o-Cresol => H2O + NAD + 3-Methylcatechol (rxn20470, EC 1.14.13.-)
- O2 + 2 H+ + 2-Nitrotoluene => Nitrite + 3-Methylcatechol (rxn25170)
- NADH + O2 + H+ + 2-Nitrotoluene => NAD + Nitrite + 3-Methylcatechol (rxn45379)
Consumed in:
- O2 + 3-Methylcatechol => H+ + 2-Hydroxy-6-oxo-hept-2,4-dienoate (rxn02861, EC 1.13.11.2)
- O2 + 3-Methylcatechol => H+ + 2-hydroxy-6-oxohepta-2,4-dienoate (rxn21499, EC 1.13.11.2)
- O2 + 3-Methylcatechol => H+ + 2-hydroxy-5-methyl-6-oxohexa-2,4-dienoate (rxn42937)